Pathway: D-glycero-D-manno-heptose 7-phosphate biosynthesis
Organism: Klebsiella pneumoniae subsp. pneumoniae (strain ATCC 700721 / MGH 78578)

Class: Carbohydrate biosynthesis

Sub-pathway: D-glycero-alpha-D-manno-heptose 7-phosphate and D-glycero-beta-D-manno-heptose 7-phosphate from sedoheptulose 7-phosphate
Step 1 of 1: Phosphoheptose isomerase, gene gmhA (KPN78578_02280), UniProt A6T518, EC 5.3.1.28
  2 D-sedoheptulose 7-phosphate = D-glycero-alpha-D-manno-heptose 7-phosphate + D-glycero-beta-D-manno-heptose 7-phosphate [RHEA:27489]
  Cofactors: Zn(2+)
  Location: Cytoplasm
  Evidence for the pathway: by sequence model
